m6A regulates IFNB and the type I IFN response
N6-methyladenosine Regulates Host Responses to Viral Infection. Michael J. McFadden, et al. Trends Biochem Sci. ;46(5):366-377. PMC8052259, F2

1) Following viral detection by PRRs and the activation of signaling pathways such as those described above, type I IFNs are produced []. The IFNB1 transcript is m6A modified, and m6A recruits the reader protein YTHDF2 to facilitate IFNB1 degradation, dampening the production of IFN-β [, ]. 2) IFN-β activates signaling through the JAK-STAT pathway, activating JAK1 and TYK2 kinases, which phosphorylate STAT1 and STAT2, which associate with IRF9, forming a transcription factor complex that drives the transcription of ISGs []. Many ISGs are m6A-modified, and m6A enhances the translation of a subset of these ISGs. This translation enhancement by m6A and reader proteins like YTHDF1 promotes the antiviral effects of the type I IFN response []. Proteins whose expression are known to be regulated by m6A or m6A-related enzymes are shown in red text.

Automatic matches of the figure's words to Homo sapiens gene names (unchecked): IRF3, YTHDF2, TYK2, STAT1, JAK1, STAT2, IFNAR1, IFNAR2, IRF9, YTHDF1
